A KEGG ortholog group

[Functional classification]
- KEGG Orthology (KO) > Not Included in Pathway or Brite > Unclassified: signaling and cellular processes > Signaling proteins

Name of this ortholog: major histocompatibility complex class I-related gene protein
KEGG ortholog K26411
Symbol: MR1

[Genes in model organisms]
- Homo sapiens (human): MR1
- Mus musculus (house mouse): Mr1
- Rattus norvegicus (rat): Mr1

[Cross-references]
- GO: 0030881 0032393 0042608

[References]
- Hashimoto K et al. A gene outside the human MHC related to classical HLA class I genes. Science 269:693-5 (1995) PMID:7624800
